Pathway: lipoprotein biosynthesis (signal peptide cleavage)
Organism: Acinetobacter baylyi (strain ATCC 33305 / BD413 / ADP1)

Class: Protein modification

Member: Lipoprotein signal peptidase, gene lspA (ACIAD0021), UniProt Q6FG03, EC 3.4.23.36
  Release of signal peptides from bacterial membrane prolipoproteins. Hydrolyzes -Xaa-Yaa-Zaa-|-(S,diacylglyceryl)Cys-, in which Xaa is hydrophobic (preferably Leu), and Yaa (Ala or Ser) and Zaa (Gly or Ala) have small, neutral side chains.
  Location: Cell inner membrane; Multi-pass membrane protein
  Function: This protein specifically catalyzes the removal of signal peptides from prolipoproteins.
  Evidence for the pathway: by sequence model
